A compound

[Properties]
* Formula: C9H9NO3
* Exact mass: 179.0582
* Mol weight: 179.17

[Reactions]
* this compound + H2O <=> Benzoate + Glycine (R01424, EC 3.5.1.32)
* Benzoyl-CoA + Glycine <=> CoA + this compound (R02452, EC 2.3.1.71)

The compound described above: Hippurate
KEGG compound C01586
Also called: Hippuric acid; N-Benzoylglycine; Benzoylaminoacetic acid

[Cross-references]
* CAS: 495-69-2
* PubChem: 4741
* ChEBI: 18089
* KNApSAcK: C00030483
* PDB-CCD: GZB[PDBj]
* J-GLOBAL: J1.562H
